A KEGG ortholog group

Reactions catalysed:
  Ubiquinone + NADH + H+ + 4 H+ <=> Ubiquinol + NAD+ + 4 H+ (R11945)

Pathways:
  Oxidative phosphorylation (map00190)
  Metabolic pathways (map01100)

Modules:
  NAD(P)H:quinone oxidoreductase, chloroplasts and cyanobacteria (M00145)

Functional classification:
  Enzymes > 7. Translocases > 7.1  Catalysing the translocation of protons > 7.1.1  Linked to oxidoreductase reactions > 7.1.1.2  NADH:ubiquinone reductase (H+-translocating)

This ortholog is NAD(P)H-quinone oxidoreductase subunit H.
KEGG ortholog K05579
Symbol: ndhH
EC: 7.1.1.2

Genes in model organisms:
  Arabidopsis thaliana (thale cress): ndhH
  Oryza sativa japonica (Japanese rice): ndhH
  Synechocystis sp. PCC 6803: ndhH

Cross-references:
  COG: COG0649
  GO: 0008137
